Safety, pharmacokinetics and sialic acid production after oral administration of N-acetylmannosamine (ManNAc) to subjects with GNE myopathy
Safety, pharmacokinetics and sialic acid production after oral administration of N-acetylmannosamine (ManNAc) to subjects with GNE myopathy. Xin Xu, et al. Mol Genet Metab. ;122(1-2):126-134. PMC5949875, F1

The biosynthesis of Neu5Ac (sialic acid) occurs in the cytosol, where glucose undergoes several modifications to become UDP-GlcNAc. The UDP-GlcNAc 2-epimerase activity of the bifunctional GNE enzyme then epimerises UDP-GlcNAc into ManNAc, after which the GNE ManNAc kinase activity further converts this to ManNAc-6-P, which then undergoes two more steps to form cytoplasmic free sialic acid. A nuclear step activates free sialic acid to CMP-sialic acid, which translocates back to the cytosol, where is utilized by the Golgi complex to sialylate glycans (glycoproteins and glycolipids). Cytoplasmic CMP-sialic acid strongly feedback-inhibits the UDP-GlcNAc 2-epimerase enzymatic activity in its allosteric site (dashed line). PEP=phosphoenolpyruvate. Patients with GNE myopathy have deficiency of GNE UDP-GlcNAc 2-epimerase and ManNAc kinase activity, resulting in decreased sialic acid production. Supplementation of ManNAc (uncharged small molecule that crossed membranes readily) circumvents the feedback inhibition step in this pathway and increases sialic acid production. ManNAc can be converted to ManNAc-6-P by the ancillary enzyme GlcNAc kinase, which likely occurs in GNE myopathy patients with severe ManNAc kinase deficiency. See text for further details and references. Figure courtesy of Daryl Leja and Julia Fekecs, NHGRI, NIH.
